CggR regulon
Lactobacillus helveticus DPC 4571, RegPrecise 3

Biological process: Glycolysis
Effector: Fructose-1,6-bisphosphate
Regulator family: SorC
Regulator locus tag: lhv_0742
Regulog: CggR - Lactobacillaceae
Regulator type: Transcription factor
Regulation mode: repressor
Size: 4 genes in 1 operons
Method: comparative genomics reconstruction; positions are relative to the first gene's start codon

Regulated operons:
- cggR-gap-pgk-tpiA. Site: TGAATTCGGACTTTTCTTTGCTCGAAGCGCTCGTTCC at 1 (score 7.9). Genes: cggR (lhv_0742): Transcriptional regulator of central glycolytic gene, SorC family; gap (lhv_0743): NAD-dependent glyceraldehyde-3-phosphate dehydrogenase (EC 1.2.1.12); pgk (lhv_0744): Phosphoglycerate kinase (EC 2.7.2.3); tpiA (lhv_0745): Triosephosphate isomerase (EC 5.3.1.1).
